Pathway: spermidine biosynthesis
Organism: Rhodopirellula baltica (strain DSM 10527 / NCIMB 13988 / SH1)

Class: Amine and polyamine biosynthesis

Sub-pathway: spermidine from putrescine
Step 1 of 1: Polyamine aminopropyltransferase, gene speE (RB2115), UniProt Q7UWD1, EC 2.5.1.16
  S-adenosyl 3-(methylsulfanyl)propylamine + putrescine = S-methyl-5'-thioadenosine + spermidine + H(+) [RHEA:12721]
  Location: Cell membrane; Multi-pass membrane protein
  Evidence for the pathway: by sequence model
